SynGO synapse annotation of Shroom4
Organism: Rattus norvegicus
Type: Gene Ontology causal activity model
Rationale: Supplementary Fig. 1a The subcellular localization of Shrm4 was first investigated in cultured rat hippocampal neurons at 18 days in vitro (DIV) by immunostaining and found colocalization with presynaptic (Bassoon) and postsynaptic markers of excitatory (PSD-95) and inhibitory (GABAAb3) synapses (Supplementary Fig. 1a). Supplementary Fig. 1b; Supplementary Table 1 By using electron microscopy and post-embedding immunogold methods with an anti-Shrm4 antibody2, gold nanoparticles were identified in pre and post-synaptic areas and along dendrites (Supplementary Fig. 1b; Supplementary Table 1). Supplementary Fig. 1c Biochemical fractionation of adult rat brain hippocampi and cortices revealed enrichment of Shrm4 in the postsynaptic density (PSD) fraction further confirming its presence at synapses (Supplementary Fig. 1c). Fig. 1c; Supplementary Fig. 1e Moreover, direct stochastic optical reconstruction microscopy (dSTORM) of 14DIV hippocampal neurons revealed that Shrm4 and GABABRs co-cluster in neurons (Fig. 1c; Supplementary Fig. 1e).. Experimental description: From M&M Primary hippocampal neurons were prepared from Wistar E18 rat brains and plated onto coverslips coated with poly-D-lysine (0.25 mg/ml) at 75,000 per well for immunochemistry, or 300,000 per well for GST pull-down, co-immunoprecipitation and lentivirus infection Shrm4 antibody @ PMID:17009331

Annotated activities:
1. activity of Shroom4 [PMID 28262662]
   occurs in: postsynapse (part of glutamatergic synapse (part of hippocampal formation)) [PMID 28262662]
2. activity of Shroom4 [PMID 28262662]
   occurs in: postsynapse (part of GABA-ergic synapse (part of hippocampal formation)) [PMID 28262662]

Gene products: Shroom4